MNXR183018: reaction in the MetaNetX namespace

Reaction: alpha-D-GlcNAc-(1->4)-beta-D-GlcA-(1->4)-alpha-D-GlcNAc-(1->4)-beta-D-GlcA-(1->3)-beta-D-Gal-(1->3)-beta-D-Gal-(1->4)-beta-D-Xyl-(1->3)-L-Ser + UDP = UDP-N-acetyl-alpha-D-glucosamine + (Gal)2(GlcA)2(GlcNAc)1(Xyl)1(Ser)1
Not balanced or not checked.
Compounds:
- alpha-D-GlcNAc-(1->4)-beta-D-GlcA-(1->4)-alpha-D-GlcNAc-(1->4)-beta-D-GlcA-(1->3)-beta-D-Gal-(1->3)-beta-D-Gal-(1->4)-beta-D-Xyl-(1->3)-L-Ser (MNXM102520; chebi:65140), C48H77N3O39, charge 0, SMILES CC(=O)N[C@H]1[C@@H](O[C@H]2[C@H](O)[C@@H](O)[C@H](O[C@H]3[C@@H](O)[C@@H](CO)O[C@@H](O[C@H]4[C@@H](O)[C@@H](CO)O[C@@H](O[C@@H]5CO[C@@H](OC[C@H](N)C(=O)O)[C@H](O)[C@H]5O)[C@@H]4O)[C@@H]3O)O[C@@H]2C(=O)O)O[C@H](CO)[C@@H](O[C@@H]2O[C@H](C(=O)O)[C@@H](O[C@H]3O[C@H](CO)[C@@H](O)[C@H](O)[C@H]3NC(C)=O)[C@H](O)[C@H]2O)[C@@H]1O
- UDP (MNXM1102128; chebi:58223), C9H11N2O12P2, charge -3, SMILES O=C1C=CN([C@@H]2O[C@H](COP(=O)([O-])OP(=O)([O-])[O-])[C@@H](O)[C@H]2O)C(=O)N1
- UDP-N-acetyl-alpha-D-glucosamine (MNXM1104529; chebi:57705), C17H25N3O17P2, charge -2, SMILES CC(=O)N[C@H]1[C@@H](OP(=O)([O-])OP(=O)([O-])OC[C@H]2O[C@@H](N3C=CC(=O)NC3=O)[C@H](O)[C@@H]2O)O[C@H](CO)[C@@H](O)[C@@H]1O
- (Gal)2(GlcA)2(GlcNAc)1(Xyl)1(Ser)1 (MNXM174015; seedM:cpd21614)

The same reaction in each source database:
- ModelSEED rxn39545: UDP-N-acetylglucosamine + (Gal)2(GlcA)2(GlcNAc)1(Xyl)1(Ser)1 = UDP + (Gal)2(GlcA)2(GlcNAc)2(Xyl)1(Ser)1
